Organism: Homo sapiens
Source: TopDB, locational category of intercellular communication

Members (2020):
1. AADAC, ABCA1, ABCA3, ABCA4, ABCA6, ABCA7, ABCA8, ABCA9, ABCB1, ABCB10, ABCB11, ABCB4, ABCB6, ABCB7, ABCB8, ABCC1, ABCC11, ABCC2, ABCC3, ABCC4, ABCC5, ABCC6, ABCC8, ABCD1, ABCD3, ABCD4, ABCG1, ABCG2, ABCG5, ABCG8, ABHD12, ABO, ACACB, ACE, ACE2, ACER2, ACER3, ACKR1, ACKR3, ACP2, ACP3, ACVR1, ACVR1B, ACVR2A, ACVR2B, ACVRL1, ADAM15, ADAM17, ADAM22, ADAM33
2. ADAM8, ADAM9, ADAMTS13, ADAMTS4, ADCY10, ADCY5, ADCYAP1R1, ADGRB2, ADGRB3, ADGRD1, ADGRE2, ADGRE5, ADGRF1, ADGRF5, ADGRG1, ADGRG3, ADGRG4, ADGRG5, ADGRG6, ADGRL2, ADGRL3, ADGRL4, ADIPOR1, ADIPOR2, ADORA1, ADORA2A, ADORA2B, ADORA3, ADRA1A, ADRA2A, ADRA2B, ADRA2C, ADRB1, ADRB2, ADRB3, AFG3L2, AGER, AGPAT3, AGT, AGTR1, AGTR2, AIFM1, ALCAM, ALDH3A2, ALK, ALOX5AP, AMFR, AMIGO2, ANKRD22, ANKRD27
3. ANO10, ANO6, ANO7, ANPEP, ANTXR1, ANTXR2, AOC3, APH1A, APH1B, APLNR, APLP1, APLP2, APMAP, APOL1, APOL2, APP, AQP1, AQP10, AQP2, AQP4, AQP5, AQP7, AREG, ARSD, ARSL, ASAH2, ASGR1, ASGR2, ASIC1, ASIC2, ASPH, ASTN2, ATAD1, ATF6, ATG9A, ATG9B, ATL1, ATP10B, ATP11C, ATP13A1, ATP13A2, ATP1A1, ATP1A3, ATP1A4, ATP1B1, ATP1B2, ATP1B3, ATP2A2, ATP2B1, ATP2B2
4. ATP2B4, ATP2C1, ATP5MC1, ATP5MF, ATP5MJ, ATP5MK, ATP5PB, ATP6AP1, ATP6AP2, ATP6V0A1, ATP6V0B, ATP6V0C, ATP6V0E1, ATP7A, ATP7B, ATP8A1, ATP8B1, ATRAID, ATRN, AVPR2, AXL, B3GAT1, B3GAT2, B3GNT2, B4GALT1, B4GALT4, B4GALT7, BACE1, BACE2, BAK1, BCAM, BCAP29, BCAP31, BCL2, BCL2L1, BCL2L10, BCR, BDKRB1, BDKRB2, BEST1, BEST2, BET1, BMPR1A, BMPR1B, BMPR2, BNIP3, BOC, BPNT2, BRS3, BSCL2
5. BSG, BTC, BTLA, BTN1A1, BTN2A1, BTN3A1, BTN3A2, BTN3A3, C11orf24, C3AR1, C5AR1, C8A, C8B, C9, CA12, CA14, CA4, CA9, CABP7, CACFD1, CACHD1, CACNA1A, CACNA1B, CACNA1C, CACNA1D, CACNA1E, CACNA1G, CACNA1H, CACNA1I, CACNA1S, CACNA2D1, CACNA2D2, CACNG2, CADM1, CADM3, CALCR, CALCRL, CALHM1, CALHM2, CALHM4, CALHM5, CALHM6, CALN1, CAMLG, CAMP, CANT1, CANX, CASR, CCKAR, CCKBR
6. CCR1, CCR2, CCR3, CCR5, CCR6, CCR7, CCR8, CCR9, CD101, CD151, CD163, CD163L1, CD164, CD180, CD19, CD1A, CD1B, CD1C, CD1D, CD1E, CD2, CD207, CD209, CD22, CD226, CD24, CD244, CD247, CD27, CD274, CD276, CD28, CD300A, CD300LB, CD300LF, CD302, CD320, CD33, CD36, CD37, CD38, CD3D, CD3E, CD3G, CD40, CD40LG, CD44, CD46, CD48, CD5
7. CD53, CD55, CD58, CD59, CD6, CD63, CD68, CD69, CD7, CD70, CD74, CD79A, CD79B, CD80, CD81, CD82, CD83, CD84, CD86, CD8A, CD9, CD93, CD96, CD99, CD99L2, CDCP1, CDH1, CDH2, CDH23, CDH3, CDH5, CDH6, CDHR2, CDHR3, CDHR5, CDON, CDS2, CDY2A, CEACAM1, CEACAM3, CEACAM5, CEACAM6, CELSR1, CEPT1, CERS2, CERS4, CERS5, CERS6, CFTR, CHL1
8. CHRM1, CHRM2, CHRM3, CHRM4, CHRM5, CHRNA1, CHRNA2, CHRNA3, CHRNA4, CHRNA7, CHRNA9, CHRNB2, CHRNB3, CHRNB4, CHST11, CHST2, CHST7, CISD1, CKAP4, CLCA2, CLCA4, CLCN1, CLCN2, CLCN5, CLCN6, CLCN7, CLCNKA, CLDN18, CLDN4, CLDN9, CLDND1, CLEC10A, CLEC12A, CLEC1B, CLEC2A, CLEC2D, CLEC4A, CLEC4C, CLEC4D, CLEC4E, CLEC4M, CLEC5A, CLEC9A, CLN3, CLN5, CLPTM1, CLPTM1L, CLSTN1, CLSTN3, CMKLR1
9. CMKLR2, CNGA1, CNGA3, CNGB1, CNGB3, CNIH2, CNIH3, CNNM2, CNNM3, CNNM4, CNR1, CNR2, CNTFR, CNTN1, CNTN3, CNTNAP4, COA1, COA3, COL14A1, COL17A1, COLEC12, COMT, COMTD1, COX4I1, COX6A1, COX6C, COX7A2, COX7B, COX8A, CPD, CPM, CPT1A, CPT1C, CR1, CR2, CRB1, CRB2, CRB3, CREB3L3, CRHR1, CRHR2, CRLF2, CRTAM, CSF1, CSF1R, CSF2RA, CSF2RB, CSF3R, CSMD1, CSPG4
10. CSPG5, CTLA4, CTNS, CUTA, CX3CR1, CXADR, CXCR1, CXCR2, CXCR3, CXCR4, CYB5A, CYB5B, CYB5R3, CYBA, CYBB, CYBC1, CYBRD1, CYC1, CYP19A1, CYP1A1, CYP1A2, CYP1B1, CYP2A13, CYP2A6, CYP2C8, CYP2D6, CYP2E1, CYP2R1, CYP3A4, CYP3A5, CYP3A7, CYP46A1, CYP51A1, CYP7A1, CYSLTR1, CYSLTR2, DAD1, DAG1, DBH, DCBLD1, DCBLD2, DCC, DCSTAMP, DCT, DDOST, DDR1, DDR2, DERL1, DERL2, DERL3
11. DGAT1, DHCR24, DIPK1A, DIPK1B, DISP1, DLK1, DLL1, DLL4, DMPK, DNAJB12, DNAJC1, DNAJC15, DNER, DOLK, DPAGT1, DPEP1, DPEP2, DPM3, DPP10, DPP4, DPP6, DPY19L4, DRD1, DRD2, DRD3, DRD4, DRD5, DSC1, DSC2, DSCAML1, DSE, DSG1, DSG2, DSG3, DUOX1, DUOXA1, DYSF, EBP, ECE1, ECM1, EDA, EDNRA, EDNRB, EFNA1, EFNA5, EFNB1, EFNB2, EFNB3, EGF, EGFR
12. EIF2AK3, ELAPOR1, ELOVL4, ELOVL7, EMB, EMC1, EMC3, EMC6, EMD, EMP3, ENG, ENPEP, ENPP1, ENPP2, ENPP3, ENPP4, ENTPD1, ENTPD2, ENTPD4, ENTPD5, ENTPD6, ENTPD8, EPB41L3, EPCAM, EPDR1, EPGN, EPHA1, EPHA2, EPHA3, EPHA4, EPHA5, EPHA7, EPHA8, EPHB1, EPHB2, EPHB3, EPHB4, EPHB6, EPOR, ERAP2, ERBB2, ERBB3, ERBB4, EREG, ERGIC1, ERGIC2, ERGIC3, ERLIN1, ERLIN2, ERMAP
13. ERMP1, ERN1, ESAM, ESYT1, ESYT2, EXD2, EXTL3, F10, F11R, F2R, F2RL1, F2RL3, F3, FAM171A1, FAM171A2, FAM20C, FAM234A, FAM3D, FAP, FAS, FASLG, FAT1, FAT2, FAT3, FCAR, FCER1A, FCER1G, FCER2, FCGR1A, FCGR2A, FCGR2B, FCGR2C, FCGR3A, FCGR3B, FCGRT, FDFT1, FER1L6, FFAR1, FFAR2, FFAR3, FFAR4, FGFR1, FGFR2, FGFR3, FGFR4, FGL2, FIBCD1, FICD, FIS1, FKBP8
14. FKRP, FLRT2, FLRT3, FLT1, FLT3, FLT3LG, FLT4, FLVCR1, FLVCR2, FNDC5, FOLH1, FOLR1, FOLR2, FPR1, FPR2, FRAS1, FREM2, FSHR, FTH1P19, FURIN, FUT7, FUT8, FUT9, FXYD1, FXYD2, FXYD5, FXYD6, FZD1, FZD10, FZD2, FZD3, FZD4, FZD5, FZD6, FZD7, FZD8, G6PC1, G6PC2, G6PC3, GAA, GABBR1, GABBR2, GABRA1, GABRA4, GABRA5, GABRB2, GABRB3, GABRD, GABRG2, GABRP
15. GABRR1, GALNT10, GALNT12, GALNT2, GALNT4, GALNT7, GALR1, GALR2, GCGR, GDAP1, GET1, GFRA1, GFRA3, GFRAL, GGCX, GGT1, GGT2P, GGT3P, GGT5, GHITM, GHR, GHRHR, GHSR, GIMAP2, GIPR, GJA1, GJB1, GJC1, GJC3, GJD2, GJD4, GLCE, GLG1, GLIPR1, GLMP, GLP1R, GLP2R, GLRA1, GLRA2, GLRA3, GLRB, GLT8D1, GLTPD2, GNPTAB, GNRHR, GNS, GOLGA5, GOLM1, GP1BA, GP1BB
16. GP2, GP5, GP6, GP9, GPA33, GPAA1, GPBAR1, GPC1, GPC2, GPC3, GPER1, GPIHBP1, GPNMB, GPR101, GPR119, GPR12, GPR132, GPR139, GPR15, GPR156, GPR161, GPR17, GPR174, GPR179, GPR180, GPR183, GPR20, GPR21, GPR3, GPR35, GPR52, GPR55, GPR6, GPR61, GPR84, GPR88, GPRC5D, GPRC6A, GRAMD1C, GRIA1, GRIA2, GRIA3, GRID2, GRIK1, GRIK2, GRIK5, GRIN1, GRIN2A, GRIN2B, GRIN2C
17. GRIN2D, GRIN3A, GRM1, GRM2, GRM3, GRM4, GRM5, GRM7, GRM8, GRPR, GSDMD, GUCY2C, GXYLT1, GYPA, GYPB, GYPC, HAVCR1, HAVCR2, HBEGF, HCAR2, HCAR3, HCN1, HCN2, HCN3, HCN4, HCRTR1, HCRTR2, HEG1, HEPACAM, HEPHL1, HERPUD1, HEXB, HFE, HGSNAT, HHAT, HIGD1A, HIGD1B, HJV, HLA-A, HLA-B, HLA-C, HLA-DMA, HLA-DMB, HLA-DOA, HLA-DOB, HLA-DPA1, HLA-DPB1, HLA-DQA1, HLA-DQB1, HLA-DRA
18. HLA-DRB3, HLA-DRB4, HLA-DRB5, HLA-E, HLA-F, HLA-G, HLA-H, HMGCR, HMOX1, HMOX2, HPN, HRH1, HRH3, HRH4, HRK, HS3ST3A1, HSD11B1, HTR1A, HTR1B, HTR1D, HTR1E, HTR1F, HTR2A, HTR2B, HTR2C, HTR3A, HTR3B, HTR4, HTR5A, HTR6, HTR7, HTRA2, HYAL4, ICAM1, ICAM2, ICAM3, ICAM4, ICAM5, ICMT, ICOS, ICOSLG, IFI27L1, IFITM1, IFITM3, IFNAR1, IFNAR2, IFNGR1, IFNGR2, IFNLR1, IGDCC4
19. IGF1R, IGF2R, IGHA1, IGHA2, IGHD, IGHE, IGHG1, IGHG2, IGHG3, IGHG4, IGHM, IGSF3, IGSF8, IKBIP, IL10RA, IL10RB, IL11RA, IL12RB1, IL13, IL13RA1, IL13RA2, IL15RA, IL17RA, IL17RB, IL17RC, IL18R1, IL18RAP, IL1R1, IL1R2, IL1RAP, IL1RAPL1, IL1RL1, IL1RL2, IL20RA, IL20RB, IL21R, IL22RA1, IL23R, IL25, IL27RA, IL2RA, IL2RB, IL2RG, IL3RA, IL4R, IL5RA, IL6R, IL6ST, IL7R, IL9R
20. ILDR1, IMMT, INSIG1, INSIG2, INSR, INSRR, IRAG2, ITFG1, ITGA1, ITGA11, ITGA2, ITGA2B, ITGA3, ITGA4, ITGA5, ITGA6, ITGA7, ITGA9, ITGAL, ITGAM, ITGAV, ITGAX, ITGB1, ITGB2, ITGB3, ITGB4, ITGB5, ITGB6, ITGB7, ITGB8, ITM2B, ITM2C, ITPR1, ITPR3, IYD, IZUMO1, JAG1, JAG2, JAGN1, JAM2, JAM3, JOSD2, KASH5, KCNB1, KCNC1, KCNC4, KCND2, KCND3, KCNE1, KCNE2
21. KCNE3, KCNH1, KCNH2, KCNH5, KCNH6, KCNJ1, KCNJ11, KCNJ2, KCNJ3, KCNJ4, KCNJ8, KCNK1, KCNK10, KCNK18, KCNK2, KCNK3, KCNK4, KCNK9, KCNMA1, KCNMB2, KCNMB4, KCNN2, KCNN4, KCNQ1, KCNQ2, KCNQ3, KCNQ4, KCNQ5, KCNU1, KDR, KDSR, KEL, KIAA0319L, KIR2DL1, KIR2DL2, KIR2DL3, KIR2DS2, KIR2DS4, KIR2DS5, KIR3DL1, KIR3DL2, KIRREL1, KISS1R, KIT, KITLG, KL, KLB, KLRB1, KLRC1, KLRC2
22. KLRD1, KLRF2, KLRG1, KLRK1, KMO, KREMEN1, KRTCAP2, KTN1, L1CAM, LAG3, LAIR1, LAMP1, LAMP2, LAMP3, LAT, LAT2, LBR, LDLR, LDLRAD3, LEMD3, LEPR, LETMD1, LGR4, LGR5, LHCGR, LIFR, LILRA2, LILRA5, LILRB1, LILRB2, LILRB4, LILRB5, LINGO1, LMAN1, LMAN2, LMAN2L, LMBRD1, LMF1, LMF2, LMTK2, LNPEP, LPAR1, LPAR4, LRBA, LRFN2, LRFN5, LRIG1, LRIG3, LRP1, LRP4
23. LRP6, LRP8, LRRC26, LRRC32, LRRC4, LRRC4C, LRRC8A, LRRC8C, LRRC8D, LRRTM2, LSAMP, LTB, LTB4R, LTBR, LTC4S, LTK, LY6G6F, LY75, LY9, LYPD3, LYVE1, M6PR, MADCAM1, MAG, MAGT1, MAJIN, MAL2, MAN1B1, MAN2A1, MANEA, MAOA, MAOB, MARCO, MARVELD2, MAVS, MBOAT7, MBTPS2, MC1R, MC2R, MC3R, MC4R, MC5R, MCAM, MCEMP1, MCHR1, MCHR2, MCL1, MCOLN1, MCOLN2, MCOLN3
24. MCTP2, MCU, MCUR1, MEGF8, MEP1A, MEP1B, MERTK, MET, MFN2, MFSD10, MFSD2A, MFSD8, MGAM, MGAT2, MGAT5, MGST2, MIA3, MICA, MICB, MICU3, MIEF1, MLANA, MLC1, MLEC, MLNR, MMD2, MME, MMGT1, MMP14, MMP16, MOGS, MOSPD2, MPIG6B, MPL, MPZ, MPZL1, MPZL2, MR1, MRAP, MRAP2, MRC1, MRC2, MRGPRD, MRGPRX1, MRGPRX2, MRGPRX4, MRS2, MS4A1, MS4A2, MSR1
25. MST1R, MT-ATP6, MT-ATP8, MT-CO1, MT-CO2, MT-CO3, MT-CYB, MT-ND1, MT-ND2, MT-ND3, MT-ND4, MT-ND4L, MT-ND5, MT-ND6, MTARC1, MTNR1A, MTNR1B, MTX1, MUC1, MUC4, MUL1, MUSK, MXRA8, MYOF, MYORG, MYRF, NAALAD2, NAALADL1, NAALADL2, NALCN, NAXD, NCAM1, NCAM2, NCEH1, NCLN, NCR1, NCR3, NCR3LG1, NCSTN, NDST1, NDUFA1, NDUFA11, NDUFA13, NDUFA4, NDUFB11, NDUFB2, NDUFB6, NDUFB8, NDUFC1, NECTIN1
26. NECTIN2, NECTIN3, NECTIN4, NEGR1, NEO1, NEU1, NFASC, NGFR, NINJ1, NINJ2, NLGN1, NLGN2, NLGN4X, NMBR, NMUR1, NMUR2, NNT, NOTCH1, NOTCH2, NOTCH3, NOTCH4, NOX1, NOX4, NOX5, NPC1, NPC1L1, NPHS1, NPR3, NPTN, NPY1R, NPY2R, NPY4R2, NRCAM, NRG1, NRM, NRP1, NRP2, NRROS, NRXN1, NRXN3, NT5C3A, NT5E, NTRK1, NTRK2, NTRK3, NTSR1, NUP210, OGFOD3, OLR1, OPA1
27. OPN1LW, OPN1MW2, OPRD1, OPRK1, OPRL1, OPRM1, OR51E2, ORMDL3, OSBPL8, OSMR, OSTC, OSTM1, OTOA, OXTR, P2RX3, P2RX4, P2RX7, P2RY1, P2RY10, P2RY12, P2RY8, PACC1, PANX1, PANX2, PANX3, PARM1, PARP16, PCDH1, PCDH10, PCDH11X, PCDH12, PCDH15, PCDH17, PCDH18, PCDH19, PCDH8, PCDHA6, PCDHGB3, PDCD1, PDCD1LG2, PDE3B, PDE6C, PDGFRA, PDGFRB, PDPN, PDZK1IP1, PECAM1, PEMT, PEX11A, PEX11G
28. PEX14, PEX16, PGAM5, PGAP1, PGAP4, PGRMC1, PHB2, PIEZO1, PIGA, PIGK, PIGM, PIGR, PIGS, PIGT, PIGU, PIGV, PIK3IP1, PILRA, PILRB, PINK1, PKD1, PKD2, PKD2L1, PLA2R1, PLAAT2, PLAAT3, PLAAT4, PLAUR, PLBD2, PLD3, PLEKHB2, PLN, PLP1, PLSCR4, PLXDC2, PLXNA1, PLXNA2, PLXNA4, PLXNB1, PLXNB2, PLXNC1, PLXND1, PMEL, PODXL2, POM121, POMGNT1, POMT1, PON3, POR, PORCN
29. PPIB, PRIMA1, PRLHR, PRLR, PRND, PRNP, PROCR, PRPH2, PRSS8, PSEN1, PSEN2, PSENEN, PTAFR, PTCH1, PTDSS1, PTDSS2, PTGDR2, PTGER2, PTGER3, PTGER4, PTGES, PTGFR, PTGFRN, PTGIR, PTGIS, PTH1R, PTH2R, PTK7, PTPN1, PTPN5, PTPRA, PTPRB, PTPRC, PTPRD, PTPRE, PTPRF, PTPRG, PTPRH, PTPRJ, PTPRK, PTPRM, PTPRN, PTPRN2, PTPRO, PTPRQ, PTPRR, PTPRS, PTPRT, PTPRZ1, PTTG1IP
30. PVR, QPCTL, QRFPR, QSOX1, RAET1G, RAET1L, RAMP1, RAMP2, RAMP3, RECK, RELL1, RET, RETREG1, RETREG2, RHAG, RHBDD1, RHBDF1, RHBDF2, RHCE, RHCG, RHO, RHOT1, RHOT2, RIC3, RNASEK, RNF13, RNF130, RNF144A, RNF167, RNF185, ROBO1, ROBO2, ROBO3, ROBO4, ROM1, ROR1, ROR2, RPN1, RPN2, RTN3, RTN4, RXFP1, RXFP2, RXFP4, RYK, RYR1, RYR2, RYR3, S1PR1, S1PR2
31. S1PR3, S1PR4, S1PR5, SAMD8, SARAF, SCAP, SCARA5, SCARB1, SCARB2, SCD, SCN10A, SCN1A, SCN1B, SCN2A, SCN3A, SCN3B, SCN4A, SCN4B, SCN5A, SCN7A, SCN8A, SCN9A, SCNN1A, SCNN1B, SCNN1G, SCO1, SCO2, SCTR, SDC1, SDC2, SDC4, SDHC, SDHD, SDK2, SEC11C, SEC22B, SEC61A1, SEC62, SEL1L, SEL1L2, SELE, SELENOS, SELL, SELP, SELPLG, SEMA4A, SEMA4B, SEMA4C, SEMA4D, SEMA5A
32. SEMA6A, SEMA7A, SERINC1, SERINC3, SGCB, SGCE, SGMS1, SGMS2, SGPL1, SI, SIDT1, SIDT2, SIGLEC5, SIGLEC7, SIGLEC8, SIGMAR1, SIL1, SIRPA, SIRPG, SIT1, SLAMF1, SLAMF6, SLAMF7, SLC10A1, SLC10A2, SLC10A6, SLC11A1, SLC11A2, SLC12A2, SLC12A3, SLC12A4, SLC12A5, SLC12A6, SLC12A7, SLC13A1, SLC13A2, SLC13A3, SLC13A5, SLC14A1, SLC14A2, SLC15A1, SLC15A2, SLC15A3, SLC15A4, SLC16A1, SLC16A3, SLC16A7, SLC17A5, SLC18A1, SLC18A2
33. SLC18A3, SLC19A1, SLC19A2, SLC19A3, SLC1A1, SLC1A2, SLC1A3, SLC1A4, SLC1A5, SLC20A1, SLC20A2, SLC22A1, SLC22A11, SLC22A12, SLC22A2, SLC22A3, SLC22A6, SLC22A7, SLC23A1, SLC23A2, SLC24A2, SLC25A17, SLC25A31, SLC25A4, SLC25A5, SLC25A6, SLC26A2, SLC26A3, SLC26A5, SLC26A6, SLC26A7, SLC26A9, SLC28A3, SLC29A1, SLC29A2, SLC29A4, SLC2A1, SLC2A3, SLC2A4, SLC2A7, SLC2A9, SLC30A1, SLC30A7, SLC30A8, SLC30A9, SLC31A1, SLC35A2, SLC36A1, SLC38A4, SLC38A9
34. SLC39A10, SLC39A14, SLC39A5, SLC39A6, SLC3A1, SLC3A2, SLC40A1, SLC41A2, SLC43A3, SLC44A1, SLC44A2, SLC44A4, SLC46A1, SLC49A4, SLC4A1, SLC4A10, SLC4A11, SLC4A2, SLC4A3, SLC4A4, SLC4A5, SLC4A7, SLC4A8, SLC52A2, SLC5A1, SLC5A2, SLC5A5, SLC5A7, SLC5A8, SLC66A1, SLC6A1, SLC6A19, SLC6A2, SLC6A20, SLC6A3, SLC6A4, SLC6A6, SLC6A9, SLC7A1, SLC7A10, SLC7A11, SLC7A5, SLC7A8, SLC7A9, SLC8A1, SLC9A1, SLC9A3, SLC9A4, SLC9A6, SLC9A7
35. SLC9A9, SLC9B2, SLCO1B1, SLCO1B3, SLCO2A1, SLITRK1, SLN, SMDT1, SMIM1, SMO, SMOX, SMPD1, SMPD2, SMPD3, SNN, SNX1, SNX14, SOAT1, SOAT2, SORCS2, SORL1, SORT1, SPCS1, SPCS2, SPG7, SPINT1, SPINT2, SPN, SPNS1, SPNS2, SPPL2A, SPPL2B, SPPL2C, SPPL3, SPRING1, SPTLC1, SPTSSA, SRD5A2, SREBF1, SREBF2, SRPRB, SSR1, SSR2, SSR3, SSR4, SSTR2, SSTR4, SSTR5, ST14, ST3GAL1
36. ST3GAL2, ST3GAL6, ST6GAL1, ST6GALNAC2, ST8SIA3, STAB1, STAB2, STARD3, STARD3NL, STEAP1, STEAP2, STEAP3, STEAP4, STIM1, STIM2, STING1, STRIT1, STS, STT3A, STT3B, STX10, STX17, STX6, SUCNR1, SUCO, SUN1, SUN2, SUSD1, SUSD2, SV2A, SV2C, SYNE1, SYNE2, SYNE3, SYNE4, SYNGR1, SYNJ2BP, SYPL1, SYT1, SYT4, SYT5, SYT7, SYVN1, TAAR1, TACR1, TACR2, TACR3, TACSTD2, TAP1, TAP2
37. TAPBP, TAPBPL, TAS2R14, TAS2R19, TAS2R20, TAS2R30, TAS2R46, TBC1D20, TBXA2R, TDRKH, TECR, TEK, TENM1, TENM2, TEX264, TFR2, TFRC, TGFA, TGFBR1, TGFBR2, TGFBR3, TGOLN2, THBD, THY1, TIE1, TIGIT, TIMD4, TIMM22, TIMM29, TLR1, TLR10, TLR2, TLR3, TLR4, TLR6, TLR7, TLR8, TLR9, TM4SF1, TM4SF4, TM9SF2, TM9SF3, TMBIM4, TMBIM6, TMCO3, TMED10, TMED2, TMED4, TMED9, TMEFF2
38. TMEM106B, TMEM117, TMEM120A, TMEM120B, TMEM131, TMEM141, TMEM147, TMEM14A, TMEM14C, TMEM165, TMEM175, TMEM245, TMEM259, TMEM26, TMEM30A, TMEM30B, TMEM35A, TMEM38A, TMEM45A, TMEM59, TMEM62, TMEM67, TMEM87A, TMPO, TMPRSS11E, TMPRSS13, TMPRSS15, TMPRSS2, TMTC3, TMX3, TNF, TNFRSF10A, TNFRSF10B, TNFRSF10C, TNFRSF11A, TNFRSF12A, TNFRSF13B, TNFRSF13C, TNFRSF14, TNFRSF17, TNFRSF18, TNFRSF1A, TNFRSF1B, TNFRSF21, TNFRSF4, TNFRSF8, TNFRSF9, TNFSF10, TNFSF11, TNFSF12
39. TNFSF13, TNFSF13B, TNFSF14, TNFSF15, TNFSF18, TNFSF4, TNFSF9, TOMM22, TOMM40, TOMM7, TOR1AIP1, TOR1B, TPBG, TPCN2, TRAC, TRAF3IP3, TRB, TRBC1, TRBC2, TRDC, TREM1, TREM2, TREML1, TREML2, TRGC1, TRGC2, TRGV5, TRHR, TRPA1, TRPC1, TRPC3, TRPC5, TRPC6, TRPM2, TRPM4, TRPM8, TRPV1, TRPV2, TRPV3, TRPV4, TRPV5, TRPV6, TSC1, TSHR, TSLP, TSPAN1, TSPAN14, TSPAN15, TSPAN3, TSPAN4
40. TSPAN8, TTYH1, TTYH2, TTYH3, TUSC3, TXNDC11, TXNDC15, TYR, TYRO3, TYROBP, TYRP1, UBE2J2, UCP1, UGT1A1, UGT1A3, UGT1A4, UGT1A8, UGT1A9, UGT2B10, UGT2B15, UGT2B4, UGT2B7, UGT8, UNC5A, UNC5B, UNC5C, UNC79, UNC93B1, UQCR10, UQCR11, UQCRQ, USP19, USP30, UXS1, VAMP2, VAMP7, VAMP8, VANGL1, VANGL2, VAPA, VAPB, VASN, VCAM1, VDAC1, VIPR1, VIPR2, VKORC1, VLDLR, VNN1, VNN2
41. VRK2, VSIG4, VSIR, VTCN1, VTI1B, WBP1, WLS, WNT2B, XCR1, XKR8, XYLT1, YIPF3, ZACN, ZDHHC17, ZDHHC20, ZDHHC9, ZMPSTE24, ZNRF3, ZNRF4, ZP3

Category: transmembrane